EC 1.13.12.7: firefly luciferase (BRENDA) (part 2 of 7)

Kajiyama, N.; Nakano, E. Enhancement of thermostability of firefly luciferase from Luciola lateralis by a single amino acid substitution (1994), Biosci. Biotechnol. Biochem., 58, 1170-1171.
Organisms: Aquatica lateralis
Thermal stability: 10 min at 50°C decreases activity by 90%
Cloning: expression of the wild type and three mutants in Escherichia coli

Sala-Newby, G.; Campbell, A.K. Engineering firefly luciferase as an indicator of cyclic AMP-dependent protein kinase in living cells (1992), FEBS Lett., 307, 241-244.
Organisms: Photinus pyralis
Cloning: expression of a recombinant enzyme containing a protein kinase A recognition site

Ford, S.R.; Hall, M.S.; Leach, F.R. Enhancement of firefly luciferase activity by cytidine nucleotides (1992), Anal. Biochem., 204, 283-291.
Organisms: Photinus pyralis
Activators (+): several cytidine nucleotides and CoA change the light emission pattern by promoting the dissociation of the oxidized luciferin from the enzyme

Lundin, A. Use of firefly luciferase in ATP-related assays of biomass, enzymes and metabolites (2000), Methods Enzymol., 305, 346-370.
Organisms: Photinus pyralis
Application: analysis luminescence-based assays for ATP measurement in clinical chemistry and hygiene monitoring

Nakamura, M.; Maki, S.; Amano, Y.; Ohkita, Y.; Niwa, K.; Hirano, T.; Ohmiya, Y.; Niwa, H. Firefly luciferase exhibits bimodal action depending on the luciferin chirality (2005), Biochem. Biophys. Res. Commun., 331, 471-475.
Organisms: Photinus pyralis
Substrates and products: dehydroluciferin + CoA -> dehydroluciferyl-CoA; L-luciferin + CoA + ATP -> luciferyl-CoA + AMP + diphosphate (L-luciferin is converted to luciferyl adenylate, and the adenyl group of luciferyl adenylate is then substituted to CoA-SH to give luciferyl-CoA. Even in presence of CoA-SH, D-luciferin is used for the light production reaction, but is not converted into luciferyl-CoA); luciferin + O2 + ATP -> oxidized luciferin + CO2 + H2O + AMP + diphosphate + hv
Inhibitors (-): D-luciferin (inhibits CoA-ligase activity with L-luciferin, IC50: 0.135 mM against 0.1 mM L-luciferin)
IC50: 0.135 mM for D-luciferin (inhibits CoA-ligase activity with L-luciferin, IC50: 0.135 mM against 0.1 mM L-luciferin)
KM: 0.0982 mM for L-luciferin

Branchini, B.R.; Southworth, T.L.; Murtiashaw, M.H.; Boije, H.; Fleet, S.E. A mutagenesis study of the putative luciferin binding site residues of firefly luciferase (2003), Biochemistry, 42, 10429-10436.
Organisms: Photinus pyralis
Substrates and products: D-luciferin + O2 + ATP -> oxidized luciferin + CO2 + H2O + AMP + diphosphate + hv; luciferin + MgATP2- -> AMP + diphosphate
KM: 0.0042 mM for D-luciferin (mutant enzyme G246A); 0.015 mM for D-luciferin (wild-type enzyme); 0.015 mM for D-luciferin (mutant enzyme H245A); 0.0157 mM for D-luciferin (mutant enzyme F250G); 0.018 mM for D-luciferin (mutant enzyme F247Y); 0.018 mM for D-luciferin (mutant enzyme G316A); 0.022 mM for D-luciferin (mutant enzyme F250S); 0.029 mM for MgATP2- (mutant enzyme G246A); 0.06 mM for D-luciferin (mutant enzyme G341A); 0.08 mM for MgATP2- (mutant enzyme F247Y); 0.085 mM for D-luciferin (mutant enzyme I351A); 0.099 mM for D-luciferin (mutant enzyme T343A); 0.107 mM for MgATP2- (mutant enzyme G316A); 0.124 mM for D-luciferin (mutant enzyme F247L); 0.13 mM for D-luciferin (mutant enzyme L342A); 0.133 mM for D-luciferin (mutant enzyme A348V); 0.133 mM for MgATP2- (mutant enzyme F250S); 0.16 mM for MgATP2- (wild-type enzyme); 0.166 mM for MgATP2- (mutant enzyme F250G); 0.17 mM for D-luciferin (mutant enzyme S347A); 0.2 mM for D-luciferin (mutant enzyme G315A); 0.2 mM for MgATP2- (mutant enzyme G341A); 0.226 mM for MgATP2- (mutant enzyme F247L); 0.23 mM for D-luciferin (mutant enzyme F247A); 0.23 mM for D-luciferin (mutant enzyme K529A); 0.24 mM for MgATP2- (mutant enzyme H245A); 0.285 mM for MgATP2- (mutant enzyme I351A); 0.301 mM for D-luciferin (mutant enzyme R218A); 0.311 mM for D-luciferin (mutant enzyme T251A); 0.344 mM for MgATP2- (mutant enzyme S347A); 0.857 mM for MgATP2- (mutant enzyme T343A); 1.038 mM for MgATP2- (mutant enzyme A348V); 1.2 mM for MgATP2- (mutant enzyme G315A); 1.2 mM for MgATP2- (mutant enzyme K529A); 1.2 mM for MgATP2- (mutant enzyme L342A); 2 mM for MgATP2- (mutant enzyme T251A); 3.5 mM for MgATP2- (mutant enzyme F247A); 6.2 mM for MgATP2- (mutant enzyme R218A)
kcat: 0.0001 s-1 for D-luciferin (mutant enzyme K529A); 0.0002 s-1 for D-luciferin (mutant enzyme G315A); 0.0002 s-1 for D-luciferin (mutant enzyme G341A); 0.001 s-1 for D-luciferin (mutant enzyme T343A); 0.004 s-1 for D-luciferin (mutant enzyme R218A); 0.007 s-1 for D-luciferin (mutant enzyme F247A); 0.013 s-1 for D-luciferin (mutant enzyme F250G); 0.03 s-1 for D-luciferin (mutant enzyme S347A); 0.036 s-1 for D-luciferin (mutant enzyme F250S); 0.041 s-1 for D-luciferin (mutant enzyme H245A); 0.043 s-1 for D-luciferin (mutant enzyme T251A); 0.049 s-1 for D-luciferin (mutant enzyme G316A); 0.06 s-1 for D-luciferin (mutant enzyme G246A); 0.064 s-1 for D-luciferin (mutant enzyme A348V); 0.098 s-1 for D-luciferin (mutant enzyme F247Y); 0.106 s-1 for D-luciferin (mutant enzyme L342A); 0.116 s-1 for D-luciferin (mutant enzyme F247L); 0.125 s-1 for D-luciferin (wild-type enzyme); 0.19 s-1 for D-luciferin (mutant enzyme I351A)
Variants: A348V (Km-value for D-luciferin is 8.9fold higher compared to the Km-value of the wild-type enzyme, the turnover-number for D-luciferin is 2fold lower compared to the turnover-number of the wild-type enzyme, the Km-value for MgATP2- is 6.5fold higher compared to the Km-value of the wild-type enzyme); F247A (Km-value for D-luciferin is 15.3fold higher compared to the Km-value of the wild-type enzyme, the turnover-number for D-luciferin is 17.9fold lower compared to the turnover-number of the wild-type enzyme, the Km-value for MgATP2- is 21.9fold higher compared to the Km-value of the wild-type enzyme); F247L (Km-value for D-luciferin is 8.3fold higher compared to the Km-value of the wild-type enzyme, the turnover-number for D-luciferin is nearly identical to the turnover-number of the wild-type enzyme, the Km-value for MgATP2- is 1.4fold higher compared to the Km-value of the wild-type enzyme); F247Y (Km-value for D-luciferin is 1.2fold higher compared to the Km-value of the wild-type enzyme, the turnover-number for D-luciferin is 128fold lower compared to the turnover-number of the wild-type enzyme, the Km-value for MgATP2- is 2fold lower compared to the Km-value of the wild-type enzyme); F250G (Km-value for D-luciferin is neraly identical to the Km-value of the wild-type enzyme, the turnover-number for D-luciferin is 9.6fold lower compared to the turnover-number of the wild-type enzyme, the Km-value for MgATP2- is nearly identical to the Km-value of the wild-type enzyme); F250S (Km-value for D-luciferin is 1.5fold higher compared to the Km-value of the wild-type enzyme, the turnover-number for D-luciferin is 3.5fold lower compared to the turnover-number of the wild-type enzyme, the Km-value for MgATP2- is 1.2fold lower compared to the Km-value of the wild-type enzyme); G246A (Km-value for D-luciferin is 3.6fold lower compared to the Km-value of the wild-type enzyme, the turnover-number for D-luciferin is 2.1fold lower compared to the turnover-number of the wild-type enzyme, the Km-value for MgATP2- is 5.5fold lower compared to the Km-value of the wild-type enzyme); G315A (Km-value for D-luciferin is 13.3fold higher compared to the Km-value of the wild-type enzyme, the turnover-number for D-luciferin is 625fold lower compared to the turnover-number of the wild-type enzyme, the Km-value for MgATP2- is 7.5fold higher compared to the Km-value of the wild-type enzyme); G316A (Km-value for D-luciferin is 1.2fold higher compared to the Km-value of the wild-type enzyme, the turnover-number for D-luciferin is 2.6fold lower compared to the turnover-number of the wild-type enzyme, the Km-value for MgATP2- is 1.5fold lower compared to the Km-value of the wild-type enzyme); G341A (Km-value for D-luciferin is 4fold higher compared to the Km-value of the wild-type enzyme, the turnover-number for D-luciferin is 625fold lower compared to the turnover-number of the wild-type enzyme, the Km-value for MgATP2- is 1.3fold higher compared to the Km-value of the wild-type enzyme); H245A (Km-value for D-luciferin is identical to the Km-value of the wild-type enzyme, the turnover-number for D-luciferin is 3fold lower compared to the turnover-number of the wild-type enzyme, the Km-value for MgATP2- is 1.5fold higher compared to the Km-value of the wild-type enzyme); I351A (Km-value for D-luciferin is 5.7fold higher compared to the Km-value of the wild-type enzyme, the turnover-number for D-luciferin is 1.5fold higher compared to the turnover-number of the wild-type enzyme, the Km-value for MgATP2- is 1.8fold higher compared to the Km-value of the wild-type enzyme); K529A (Km-value for D-luciferin is 15.3fold higher compared to the Km-value of the wild-type enzyme, the turnover-number for D-luciferin is 1250fold lower compared to the turnover-number of the wild-type enzyme, the Km-value for MgATP2- is 7.5fold higher compared to the Km-value of the wild-type enzyme); L342A (Km-value for D-luciferin is 8.7fold higher compared to the Km-value of the wild-type enzyme, the turnover-number for D-luciferin is 1.2fold lower compared to the turnover-number of the wild-type enzyme, the Km-value for MgATP2- is 7.5fold higher compared to the Km-value of the wild-type enzyme)
Variants: R218A (Km-value for D-luciferin is 20fold higher compared to the Km-value of the wild-type enzyme, the turnover-number for D-luciferin is 31.3fold lower compared to the turnover-number of the wild-type enzyme, the Km-value for MgATP2- is 38.8fold higher compared to the Km-value of the wild-type enzyme); S347A (Km-value for D-luciferin is 11.3fold higher compared to the Km-value of the wild-type enzyme, the turnover-number for D-luciferin is 4.2fold lower compared to the turnover-number of the wild-type enzyme, the Km-value for MgATP2- is 2.2fold higher compared to the Km-value of the wild-type enzyme); T251A (Km-value for D-luciferin is 20.7fold higher compared to the Km-value of the wild-type enzyme, the turnover-number for D-luciferin is 2.9fold lower compared to the turnover-number of the wild-type enzyme, the Km-value for MgATP2- is 12.5fold higher compared to the Km-value of the wild-type enzyme); T343A (Km-value for D-luciferin is 6.6fold higher compared to the Km-value of the wild-type enzyme, the turnover-number for D-luciferin is 125fold lower compared to the turnover-number of the wild-type enzyme, the Km-value for MgATP2- is 5.4fold higher compared to the Km-value of the wild-type enzyme)
Cloning: mutant enzymes,R218A, H245A, G246A, F247A, F247L, F247Y, F250G, F250S, T251A, G315A, G316A, G341A, L342A, T343A, S347A, A348V, I351A and K529A

Branchini, B.R.; Southworth, T.L.; Murtiashaw, M.H.; Magyar, R.A.; Gonzalez, S.A.; Ruggiero, M.C.; Stroh, J.G. An alternative mechanism of bioluminescence color determination in firefly luciferase (2004), Biochemistry, 43, 7255-7262.
Organisms: Photinus pyralis, Pyrophorus plagiophthalamus
Substrates and products: 5,5-dimethyl-luciferyl-O-adenosine monophosphate + ? -> 5,5-dimethyloxyluciferin + hv [Photinus pyralis, Pyrophorus plagiophthalamus]; luciferin + O2 + ATP -> oxidized luciferin + CO2 + H2O + AMP + diphosphate + hv (product: luciferase modulates emission color by controlling the resonance-based delocalization of the anionic keto form of the oxyluciferin excited state) [Photinus pyralis]; luciferin + O2 + ATP -> oxidized luciferin + CO2 + H2O + AMP + diphosphate + hv (product: luciferase modulates emission color by controlling the resonance-based deloclization of the anionic keto form of the oxyluciferin excited state) [Pyrophorus plagiophthalamus]; luciferyl-O-adenosine monophosphate + ? -> ? [Photinus pyralis, Pyrophorus plagiophthalamus]
KM: 0.00025 mM for 5,5-dimethyl-luciferyl-O-adenosine monophosphate (pH 8.6, wild-type enzyme) [Photinus pyralis]; 0.0003 mM for 5,5-dimethyl-luciferyl-O-adenosine monophosphate (pH 8.6, mutant enzyme F250S) [Photinus pyralis]; 0.0003 mM for 5,5-dimethyl-luciferyl-O-adenosine monophosphate (pH 8.6, mutant enzyme G246A) [Photinus pyralis]; 0.0003 mM for 5,5-dimethyl-luciferyl-O-adenosine monophosphate (pH 8.6, wild-type enzyme) [Pyrophorus plagiophthalamus]; 0.0004 mM for 5,5-dimethyl-luciferyl-O-adenosine monophosphate (pH 8.6, mutant enzyme A243G) [Pyrophorus plagiophthalamus]; 0.0006 mM for luciferyl-O-adenosine monophosphate (pH 8.6, mutant enzyme A243G) [Pyrophorus plagiophthalamus]; 0.0008 mM for 5,5-dimethyl-luciferyl-O-adenosine monophosphate (pH 8.6, mutant enzyme S247F) [Pyrophorus plagiophthalamus]; 0.0008 mM for luciferyl-O-adenosine monophosphate (pH 8.6, wild-type enzyme) [Pyrophorus plagiophthalamus]; 0.0046 mM for luciferyl-O-adenosine monophosphate (pH 8.6, mutant enzyme S247F) [Pyrophorus plagiophthalamus]; 0.0077 mM for luciferyl-O-adenosine monophosphate (pH 8.6, wild-type enzyme) [Photinus pyralis]; 0.0114 mM for luciferyl-O-adenosine monophosphate (pH 8.6, mutant enzyme F250S) [Photinus pyralis]; 0.0127 mM for luciferyl-O-adenosine monophosphate (pH 8.6, mutant enzyme G246A) [Photinus pyralis]
Variants: A243G (bioluminescence emission maximum with luciferyl-O-adenosine monophosphate is 599 nm compared to 549 nm for the wild-type enzyme, bioluminescence emission maxima with 5,5-dimethyl-luciferyl-O-adenosine monophosphate are 610 nm and 557 nm compared to 624 nm for the wild-type enzyme) [Pyrophorus plagiophthalamus]; F250S (bioluminescence emission maximum with luciferyl-O-adenosine monophosphate is 546 nm compared to 552 nm for the wild-type enzyme, bioluminescence emission maxima with 5,5-dimethyl-luciferyl-O-adenosine monophosphate are 631 nm and 552 nm compared to 560 nm for the wild-type enzyme) [Photinus pyralis]; G246A (bioluminescence emission maximum with luciferyl-O-adenosine monophosphate is 548 nm compared to 552 nm for the wild-type enzyme, bioluminescence emission maximum with 5,5-dimethyl-luciferyl-O-adenosine monophosphate is 578 nm compared to 560 nm for the wild-type enzyme) [Photinus pyralis]; S247F (bioluminescence emission maximum with luciferyl-O-adenosine monophosphate is 597 nm compared to 549 nm for the wild-type enzyme, bioluminescence emission maximum with 5,5-dimethyl-luciferyl-O-adenosine monophosphate is 612 nm compared to 624 nm for the wild-type enzyme) [Pyrophorus plagiophthalamus]
pH optimum: 8.6 (reaction with 5,5-dimethyl-luciferyl-O-adenosine monophosphate) [Photinus pyralis]
Storage: 4°C, 20% loss of activity after 2 weeks [Pyrophorus plagiophthalamus]; 4°C, wild-type and mutant enzymes remain fully active for up to 6 months [Photinus pyralis]
Cloning: wild-type and mutant enzymes are expressed as GST-fusion proteins [Photinus pyralis, Pyrophorus plagiophthalamus]

Branchini, B.R.; Southworth, T.L.; Murtiashaw, M.H.; Wilkinson, S.R.; Khattak, N.F.; Rosenberg, J.C.; Zimmer, M. Mutagenesis evidence that the partial reactions of firefly bioluminescence are catalyzed by different conformations of the luciferase C-terminal domain (2005), Biochemistry, 44, 1385-1393.
Organisms: Photinus pyralis
Protein: P08659
Substrates and products: D-luciferin + O2 + ATP -> oxidized luciferin + CO2 + H2O + AMP + diphosphate + hv; D-luciferyl-O-adenosine monophosphate + ? -> ?; luciferin + MgATP2- -> AMP + diphosphate
KM: 0.00038 mM for D-luciferyl-O-adenosine monophosphate (mutant enzyme K443A); 0.00055 mM for D-luciferyl-O-adenosine monophosphate (mutant enzyme K443A/K529A); 0.0015 mM for D-luciferyl-O-adenosine monophosphate (mutant enzyme G446I); 0.0022 mM for D-luciferyl-O-adenosine monophosphate (mutant enzyme Q448A); 0.0023 mM for D-luciferin (mutant enzyme K443A); 0.0039 mM for D-luciferyl-O-adenosine monophosphate (mutant enzyme K445Q); 0.0047 mM for D-luciferyl-O-adenosine monophosphate (wild-type enzyme); 0.006 mM for D-luciferin (mutant enzyme G446I); 0.006 mM for D-luciferin (mutant enzyme Q448A); 0.0089 mM for D-luciferin (mutant enzyme K445Q); 0.0126 mM for D-luciferyl-O-adenosine monophosphate (mutant enzyme K529A); 0.015 mM for D-luciferin (wild-type enzyme); 0.0486 mM for MgATP2- (mutant enzyme K443A); 0.067 mM for D-luciferin (mutant enzyme K443A/K529A); 0.069 mM for MgATP2- (mutant enzyme K445Q); 0.073 mM for MgATP2- (mutant enzyme G446I); 0.16 mM for MgATP2- (wild-type enzyme); 0.23 mM for D-luciferin (mutant enzyme K529A); 0.341 mM for MgATP2- (mutant enzyme Q448A); 0.56 mM for MgATP2- (mutant enzyme K443A/K529A); 1.2 mM for MgATP2- (mutant enzyme K529A)
kcat: 0.000000157 s-1 for MgATP2- (mutant enzyme K443A/K529A); 0.000000157 s-1 for D-luciferin (mutant enzyme K443A/K529A); 0.0000311 s-1 for D-luciferyl-O-adenosine monophosphate (mutant enzyme K443A/K529A); 0.0000629 s-1 for MgATP2- (mutant enzyme K443A); 0.0000629 s-1 for D-luciferin (mutant enzyme K443A); 0.000101 s-1 for D-luciferyl-O-adenosine monophosphate (mutant enzyme K443A); 0.00025 s-1 for MgATP2- (mutant enzyme K529A); 0.00025 s-1 for D-luciferin (mutant enzyme K529A); 0.02 s-1 for MgATP2- (mutant enzyme G446I); 0.02 s-1 for D-luciferin (mutant enzyme G446I); 0.021 s-1 for D-luciferyl-O-adenosine monophosphate (mutant enzyme G446I); 0.0875 s-1 for MgATP2- (mutant enzyme Q448A); 0.0875 s-1 for D-luciferin (mutant enzyme Q448A); 0.095 s-1 for D-luciferyl-O-adenosine monophosphate (mutant enzyme Q448A); 0.167 s-1 for MgATP2- (wild-type enzyme); 0.167 s-1 for D-luciferin (wild-type enzyme); 0.175 s-1 for D-luciferyl-O-adenosine monophosphate (mutant enzyme K529A); 0.23 s-1 for D-luciferyl-O-adenosine monophosphate (wild-type enzyme); 0.24 s-1 for MgATP2- (mutant enzyme K445Q); 0.24 s-1 for D-luciferin (mutant enzyme K445Q); 0.32 s-1 for D-luciferyl-O-adenosine monophosphate (mutant enzyme K445Q)
Variants: G446I (turnover number is 8.4fold lower compared to wild-type value, KM-value for D-luciferin is 1.5fold lower compared to wild-type value, KM-value for MgATP2- is 2.2fold lower compared to wild-type value, the bioluminescence emission maximum is 554 nm, compared to 558 nm for the wild-type value. The ratio of turnover-number to KM-value for D-luciferyl-O-adenosine monophosphate is 5.1fold lower compared to wild-type value); K443A (turnover number is 2655 fold lower compared to wild-type value, KM-value for D-luciferin is 6.5fold lower compared to wild-type value, KM-value for MgATP2- is 3.3fold lower compared to wild-type value, the bioluminescence emission maximum is identical to the wild-type value. The ratio of turnover-number to KM-value for D-luciferyl-O-adenosine monophosphate is 181fold lower compared to wild-type value); K443A/K529A (turnover number is 1063700fold lower compared to wild-type value, KM-value for D-luciferin is 4.5fold higher compared to wild-type value, KM-value for MgATP2- is 3.5fold higher compared to wild-type value, the bioluminescence emission maximum is 596 nm, compared to 558 nm for the wild-type value. The ratio of turnover-number to KM-value for D-luciferyl-O-adenosine monophosphate is 858fold lower compared to wild-type value); K445Q (turnover number is 1.4fold higher compared to wild-type value, KM-value for D-luciferin is 1.7fold lower compared to wild-type value, KM-value for MgATP2- is 2.3fold lower compared to wild-type value, the bioluminescence emission maximum is 556 nm, compared to 558 nm for the wild-type value. The ratio of turnover-number to KM-value for D-luciferyl-O-adenosine monophosphate is 1.7fold higher compared to wild-type value); K529A (turnover number is 668fold lower compared to wild-type value, KM-value for D-luciferin is 15.3fold higher compared to wild-type value, KM-value for MgATP2- is 7.5fold higher compared to wild-type value, the bioluminescence emission maximum is 562 nm, compared to 558 nm for the wild-type value. The ratio of turnover-number to KM-value for D-luciferyl-O-adenosine monophosphate is 3.5fold lower compared to wild-type value); Q448A (turnover number is 1.9fold lower compared to wild-type value, KM-value for D-luciferin is 2.5fold lower compared to wild-type value, KM-value for MgATP2- is 2.1fold higher compared to wild-type value, the bioluminescence emission maximum is 557 nm, compared to 558 nm for the wild-type value. The ratio of turnover-number to KM-value for D-luciferyl-O-adenosine monophosphate is 1.1fold lower compared to wild-type value)
Cloning: wild-type and mutant enzymes expressed as glutathione-S-transferase-fusion proteins containing the additional N-terminal peptide Gly-Pro-Leu-Gly-SER, which remains after PreScission protease cleavage from GST, expression in Escherichia coli

Zako, T.; Ayabe, K.; Aburatani, T.; Kamiya, N.; Kitayama, A.; Ueda, H.; Nagamune, T. Luminescent and substrate binding activities of firefly luciferase N-terminal domain (2003), Biochim. Biophys. Acta, 1649, 183-189.
Organisms: Photinus pyralis
Substrates and products: luciferin + O2 + ATP -> oxidized luciferin + CO2 + H2O + AMP + diphosphate + hv
Metals and ions: Mg2+ (optimal concentration for wild-type enzyme and N-terminal domain: 10 mM)
Activators (+): CoA (enhances luminescent activity of the wild-type enzyme about 2fold, highest activity at 1.2 mM CoA. For the N-terminal domain the effect of CoA is modest, 1.1fold enhancement, highest activity at 0.01 mM CoA. Addition of CoA at higher concentrations inhibits the luminescence activity)
Inhibitors (-): CoA (above 0.1 mM, N-terminal domain)
KM: 0.0072 mM for Luciferin (wild-type enzyme); 0.026 mM for Luciferin (N-terminal domain); 0.23 mM for ATP (wild-type enzyme); 6.9 mM for ATP (N-terminal domain)
Variants: DELTA438-550 (the purified N-terminal domain 1-437 has luminescence activity by itself, and binds to substrates ATP and luciferin with reduced affinity)
Subunits: x * 49000, N-terminal domain, SDS-PAGE; x * 61200, wild-type enzyme, SDS-PAGE
Molecular weight: 49000 Da (x * 49000, N-terminal domain, SDS-PAGE); 61200 Da (x * 61200, wild-type enzyme, SDS-PAGE)
Cloning: Nn-terminal domain, expression in Escherichia coli

Takehara, K.; Kamaya, H.; Ueda, I. Inhibition of firefly luciferase by alkane analogues (2005), Biochim. Biophys. Acta, 1721, 124-129.
Organisms: Photinus pyralis
Substrates and products: luciferin + O2 + ATP -> oxidized luciferin + CO2 + H2O + AMP + diphosphate + hv
Inhibitors (-): dodecanoic acid (competitive); Dodecanol (mixed-type inhibitor); dodecylamine (noncompetitive inhibitor)
Names used: FFL

Oba, Y.; Sato, M.; Ojika, M.; Inouye, S. Enzymatic and genetic characterization of firefly luciferase and Drosophila CG6178 as a fatty acyl-CoA synthetase (2005), Biosci. Biotechnol. Biochem., 69, 819-828.
Organisms: Luciola cruciata, Photinus pyralis
Protein: P13129 [Luciola cruciata]; P08659 [Photinus pyralis]
Substrates and products: decanoic acid + ATP + CoA -> decanoyl-CoA + AMP + diphosphate [Photinus pyralis, Luciola cruciata]; lauric acid + ATP + CoA -> lauroyl-CoA + AMP + diphosphate [Photinus pyralis, Luciola cruciata]; no fatty acyl-CoA synthetase activity with octanoic acid and palmitic acid [Photinus pyralis, Luciola cruciata]; myristic acid + ATP + CoA -> myristoyl-CoA + AMP + diphosphate [Photinus pyralis, Luciola cruciata]
KM: 0.00741 mM for lauric acid [Photinus pyralis]; 0.0163 mM for lauric acid [Luciola cruciata]
kcat: 0.278 s-1 for lauric acid [Photinus pyralis]; 0.651 s-1 for lauric acid [Luciola cruciata]

Viviani, V.R.; Arnoldi, F.G.; Brochetto-Braga, M.; Ohmiya, Y. Cloning and characterization of the cDNA for the Brazilian Cratomorphus distinctus larval firefly luciferase: similarities with European Lampyris noctiluca and Asiatic Pyrocoelia luciferases (2004), Comp. Biochem. Physiol. B, 139, 151-156.
Organisms: Cratomorphus distinctus
Protein: Q5USC8
Substrates and products: D-luciferin + O2 + ATP -> oxidized D-luciferin + CO2 + H2O + AMP + diphosphate + hv
KM: 0.015 mM for Luciferin
Source tissue: larva
pI: 5.9 (calculation from amino acid sequence)

Oba, Y.; Ojika, M.; Inouye, S. Firefly luciferase is a bifunctional enzyme: ATP-dependent monooxygenase and a long chain fatty acyl-CoA synthetase (2003), FEBS Lett., 540, 251-254.
Organisms: Luciola cruciata, Photinus pyralis
Natural substrates and products: luciferin + O2 + ATP -> oxidized luciferin + CO2 + H2O + AMP + diphosphate + hv (the enzyme in peroxisomes may keep the catalytic functions in bioluminescence and fatty acid metabolism) [Photinus pyralis, Luciola cruciata]
Substrates and products: arachidonic acid + ATP + CoA -> arachidonoyl-CoA + ? [Luciola cruciata]; arachidonic acid + ATP + CoA -> arachidonoyl-CoA + AMP + diphosphate [Photinus pyralis]; linoleic acid + ATP + CoA -> linoleoyl-CoA + AMP + diphosphate [Photinus pyralis, Luciola cruciata]; linolenic acid + ATP + CoA -> linolenoyl-CoA + AMP + diphosphate [Photinus pyralis, Luciola cruciata]; luciferin + O2 + ATP -> oxidized luciferin + CO2 + H2O + AMP + diphosphate + hv [Photinus pyralis, Luciola cruciata]; oleic acid + ATP + CoA -> oleoyl-CoA + AMP + diphosphate [Photinus pyralis, Luciola cruciata]; palmitic acid + ATP + CoA -> palmitoyl-CoA + AMP + diphosphate [Photinus pyralis]
Metals and ions: Mg2+ (required) [Photinus pyralis, Luciola cruciata]
KM: 0.0136 mM for linolenic acid [Photinus pyralis]
kcat: 0.13 s-1 for linolenic acid [Photinus pyralis]
Localisation: peroxisome [Photinus pyralis, Luciola cruciata]

Baggett, B.; Roy, R.; Momen, S.; Morgan, S.; Tisi, L.; Morse, D.; Gillies, R.J. Thermostability of firefly luciferases affects efficiency of detection by in vivo bioluminescence (2004), Mol. Imaging, 3, 324-332.
Organisms: Photinus pyralis
Variants: E345K/A215L (half-life at 37°C is 7.36 min, compared to 3.06 min for the wild-type enzyme); E345K/A215L/I232A/T214A (half-life at 37°C is 75.1 min, compared to 3.06 min for the wild-type enzyme); E345K/A215L/I232A/T214A/F295L (half-life at 37°C is 82.1 min, compared to 3.06 min for the wild-type enzyme); E345K/I232A/T214A (half-life at 37°C is 15.5 min, compared to 3.06 min for the wild-type enzyme); E345K/I232A/T214A/F295L/S420T (half-life at 37°C is 72.4 min, compared to 3.06 min for the wild-type enzyme); E345K/T214A (half-life at 37°C is 8.5 min, compared to 3.06 min for the wild-type enzyme)
Thermal stability: 37 °C (half-life: 3.06 min for wild-type enzyme,8.5 min for mutant enzyme E345K/T214A, 15.5 min for E345K/I232A/T214A, 7.36 min for E345K/A215L, 72.4 min for E345K/I232A/T214A/F295L/S420T, 82.1 min for E345K/A215L/I232A/T214A/F295L, 75.1 min for E345K/A215L/I232A/T214A)
Application: medicine (luciferase gene is a useful reporter gene in vivo, allowing noninvasive imaging of tumor growth, metastasis, gene transfer, drug treatment, and gene expression. The use of thermostabilized luciferases may allow monitoring of micro-metastses and the early stages of tumor growth)

Kitayama, A.; Yoshizaki, H.; Ohmiya, Y.; Ueda, H.; Nagamune, T. Creation of a thermostable firefly luciferase with pH-insensitive luminescent color (2003), Photochem. Photobiol., 77, 333-338.
Organisms: Luciola parvula
Variants: E356R/V368A (mutant enzyme with significantly improved thermostability, more than 90% of the activity remains after incubation for 1 h at 45°C. Unlike the wild-type enzyme the mutant enzyme shows no change in the emission maximum of 568 nm even at pH 6.3)
Thermal stability: 45 °C (1 h, less than 10% loss of activity mutant enzyme E356R/V368A)

Branchini, B.R.; Ablamsky, D.M.; Murtiashaw, M.H.; Uzasci, L.; Fraga, H.; Southworth, T.L. Thermostable red and green light-producing firefly luciferase mutants for bioluminescent reporter applications (2007), Anal. Biochem., 361, 253-262.
Organisms: Photinus pyralis
Substrates and products: Photinus luciferin + O2 + ATP -> oxidized Photinus luciferin + CO2 + H2O + AMP + diphosphate + hv
Variants: mutants with changes in V241I, G246A, and F250S show emission maximum blue-shifted to 549 nm; S184T (red-emitting luciferase with a bioluminescence maximum of 615 nm)
Molecular weight: 61160 Da (calculated from sequence of cDNA)
Cloning: expressed in Escherichia coli strain BL21
Names used: firefly luciferase; Luc

Bakhtiarova, A.; Taslimi, P.; Elliman, S.J.; Kosinski, P.A.; Hubbard, B.; Kavana, M.; Kemp, D.M. Resveratrol inhibits firefly luciferase (2006), Biochem. Biophys. Res. Commun., 351, 481-484.
Organisms: Photinus pyralis
Inhibitors (-): resveratrol (resveratrol is 3,5,4'-trihydroxystilbene, potent inhibitor)
Ki: 0.002 mM for resveratrol
Names used: firefly luciferase; Luc

Law, G.H.; Gandelman, O.A.; Tisi, L.C.; Lowe, C.R.; Murray, J.A. Mutagenesis of solvent-exposed amino acids in Photinus pyralis luciferase improves thermostability and pH-tolerance (2006), Biochem. J., 397, 305-312.
Organisms: Photinus pyralis
Substrates and products: Photinus luciferin + O2 + ATP -> oxidized Photinus luciferin + CO2 + H2O + AMP + diphosphate + hv
Variants: F14R (improved pH tolerance and stability up to 45°C, no decrease in specific activity relative to the recombinant wild type enzyme); F14R/L35Q/V182K/I232K/F465R (improved pH tolerance and stability up to 45°C, no decrease in specific activity relative to the recombinant wild type enzyme); F465R (improved pH tolerance and stability up to 45°C, no decrease in specific activity relative to the recombinant wild type enzyme); I232K (improved pH tolerance and stability up to 45°C, no decrease in specific activity relative to the recombinant wild type enzyme); L35Q (improved pH tolerance and stability up to 45°C, no decrease in specific activity relative to the recombinant wild type enzyme); V182K (improved pH tolerance and stability up to 45°C, no decrease in specific activity relative to the recombinant wild type enzyme)
pH optimum: 7.8
Temperature optimum: 43 °C
Temperature range: 37-45 °C
pI: 7.2 (His10-tagged wild type enzyme)
Thermal stability: 45 °C (mutant enzymes F14R, L35Q, V182K, I232K and F465R are stable up to 45°C)
Cloning: expressed in Escherichia coli BL21(DE3)pLysS cells
Purification: Ni2+-nitrilotriacetate agarose column chromatography
Names used: Photinus pyralis luciferase

Vlasova, T.N.; Leontieva, O.V.; Ugarova, N.N. Interaction of dimethyl-and monomethyloxyluciferin with recombinant wild-type and mutant firefly luciferases (2006), Biochemistry, 71, 555-559.
Organisms: Luciola mingrelica
Substrates and products: 5,5-dimethyl-luciferyl-O-adenosine monophosphate + ? -> 5,5-dimethyloxyluciferin + hv + ?; 5-monomethyl-luciferyl-O-adenosine monophosphate + ? -> 5-monomethyloxyluciferin + hv + ?; luciferin + O2 + ATP -> oxidized luciferin + CO2 + H2O + AMP + diphosphate + hv
Variants: H433Y (higher affinity to monomethyloxyluciferin and dimethyloxyluciferin compared to the wild type enzyme)
pH optimum: 7.8
pH range: 6.5-9
Cloning: expressed in Escherichia coli strain LE 392
Names used: firefly luciferase

Leonteva, O.V.; Vlasova, T.N.; Ugarova, N.N. Dimethyl- and monomethyloxyluciferins as analogs of the product of the bioluminescence reaction catalyzed by firefly luciferase (2006), Biochemistry (Moscow), 71, 51-55.
Organisms: Luciola mingrelica
Substrates and products: 5,5-dimethyl-luciferyl-O-adenosine monophosphate + ? -> 5,5-dimethyloxyluciferin + hv + ?; 5-monomethyl-luciferyl-O-adenosine monophosphate + ? -> 5-monomethyloxyluciferin + hv + ?; Photinus luciferin + O2 + ATP -> oxidized Photinus luciferin + CO2 + H2O + AMP + diphosphate + hv
pH optimum: 7.8
Names used: firefly luciferase

Branchini, B.R.; Murtiashaw, M.H.; Carmody, J.N.; Mygatt, E.E.; Southworth, T.L. Synthesis of an N-acyl sulfamate analog of luciferyl-AMP: a stable and potent inhibitor of firefly luciferase (2005), Bioorg. Med. Chem. Lett., 15, 3860-3864.
Organisms: Photinus pyralis
Substrates and products: Photinus luciferin + O2 + ATP -> oxidized Photinus luciferin + CO2 + H2O + AMP + diphosphate + hv
Metals and ions: Mg2+
Inhibitors (-): 5'-O-[(N-dehydroluciferyl)-sulfamoyl]-adenosine (stable and potent reversibel inhibitor)
Ki: 0.00034 mM for 5'-O-[(N-dehydroluciferyl)-sulfamoyl]-adenosine
Names used: firefly luciferase